Dasabuvir
KEGG drug group DG01886

## Class
* Antiviral
* DG03198  Anti-HCV agent
* DG02000  HCV NS5B polymerase inhibitor

## Members
* D10553  Dasabuvir (USAN/INN)
* D10581  Dasabuvir sodium hydrate

## Comment
* ATC code: J05AP09
